Reaction: O2 + L-Arabinose <-> H2O2 + 2-Dehydro-L-arabinose (SABIO-RK)

Trametes ochracea: pyranose oxidase (EC 1.1.3.10), p2o (Q7ZA32). Source: Purification and characterization of pyranose oxidase from the white rot fungus Trametes multicolor (PMID 11472941).
  - O2 + L-Arabinose => 2-Dehydro-L-arabinose + H2O2; tissue mycelium; rate law Michaelis-Menten; recombinant; pH 6.5, 30 °C; Vmax 3e-06 mol s^-1 g^-1, kcat/Km(L-Arabinose) 8 M^-1 s^-1, kcat 0.81 s^-1, Km(L-Arabinose) 0.097 M